# large subunit ribosomal protein L1
KEGG ortholog K02863
Symbol: RP-L1, MRPL1, rplA

[Pathways]
- Ribosome (map03010)

[Functional classification]
- KEGG Orthology (KO) > Brite Hierarchies > Protein families: genetic information processing > Ribosome
- Ribosome > Ribosomal proteins > Mitochondria/ Chloroplast > Large subunit
- Ribosome > Ribosomal proteins > Bacteria > Large subunit
- Ribosome > Ribosomal proteins > Archaea > Large subunit
- Ribosomal proteins [br01610.html] > Ribosomal proteins in prokaryotes and eukaryotes

[Genes in model organisms]
- Homo sapiens (human): MRPL1
- Mus musculus (house mouse): Mrpl1
- Drosophila melanogaster (fruit fly): mRpL1
- Caenorhabditis elegans (nematode): mrpl-1
- Saccharomyces cerevisiae (budding yeast): MRPL1
- Arabidopsis thaliana (thale cress): EMB3126
- Escherichia coli K-12 MG1655: rplA
- Bacillus subtilis subsp. subtilis 168: rplA
- Rattus norvegicus (rat): Mrpl1
- Danio rerio (zebrafish): mrpl1
- Oryza sativa japonica (Japanese rice): 4338667
- Mycobacterium tuberculosis H37Rv: rplA
- Pseudomonas aeruginosa PAO1: rplA
- Synechocystis sp. PCC 6803: rpl1

[Cross-references]
- COG: COG0081
- GO: 0005762 0022625

[References]
- Baier G et al. Structure, organization and evolution of the L1 equivalent ribosomal protein gene of the archaebacterium Methanococcus vannielii. Nucleic Acids Res 18:719-24 (1990) PMID:2107529
- Post LE et al. Nucleotide sequence of the ribosomal protein gene cluster adjacent to the gene for RNA polymerase subunit beta in Escherichia coli. Proc Natl Acad Sci U S A 76:1697-701 (1979) PMID:377281
